Target family: Testis specific kinase (TSSK) family
Class: enzyme

Members:
- testis specific serine kinase 1B: TSSK1B (testis specific serine kinase 1B)
- testis specific serine kinase 2: TSSK2 (testis specific serine kinase 2)
- testis specific serine kinase 3: TSSK3 (testis specific serine kinase 3)
- testis specific serine kinase 4: TSSK4 (testis specific serine kinase 4)
- testis specific serine kinase 6: TSSK6 (testis specific serine kinase 6)